Kinetic measurements of one enzymatic reaction
Bacillus subtilis: Thiolester hydrolases (EC 3.1.2), srfAD (Q08788). Source: Characterization of the surfactin synthetase C-terminal thioesterase domain as a cyclic depsipeptide synthase (PMID 12416979).
  forward direction

Reaction: N-[(R)-3-Hydroxybutyryl]-L-glutamyl-2,3-diaminopropionyl-D-leucyl-L-valyl-L-aspartyl-D-leucyl-L-leucyl-N-acetylcysteamine thioester <-> H2O + N-Acetylcysteamine + Surfactin containing Dap(2) (SABIO-RK)